Organism: Pseudarthrobacter chlorophenolicus (strain ATCC 700700 / DSM 12829 / CIP 107037 / JCM 12360 / KCTC 9906 / NCIMB 13794 / A6) (Arthrobacter chlorophenolicus)

Sub-pathway: biotin from 7,8-diaminononanoate
Step 2 of 2: Biotin synthase, gene bioB (Achl_0984), UniProt B8HDH4, EC 2.8.1.6
  (4R,5S)-dethiobiotin + (sulfur carrier)-SH + 2 reduced [2Fe-2S]-[ferredoxin] + 2 S-adenosyl-L-methionine = (sulfur carrier)-H + biotin + 2 5'-deoxyadenosine + 2 L-methionine + 2 oxidized [2Fe-2S]-[ferredoxin] [RHEA:22060]
  Cofactors: [4Fe-4S] cluster, [2Fe-2S] cluster
  Evidence for the pathway: by sequence model

Pathway: biotin biosynthesis (cofactor biosynthesis) in Pseudarthrobacter chlorophenolicus (strain ATCC 700700 / DSM 12829 / CIP 107037 / JCM 12360 / KCTC 9906 / NCIMB 13794 / A6) (Arthrobacter chlorophenolicus).
